FGFR3: pathway-derived functional interactions
Reactome functional interaction network. Organism: Homo sapiens.

FGFR3 acts on [activation, catalysis] HRAS, KRAS, NRAS.
FGFR3 acts on [catalysis, same complex, shared input] RPS27A, UBA52, UBB, UBC.
FGFR3 acts on [catalysis] AKT1, AKT2, AKT3, PRKCE, PRKCG, PRKCI, PRKCQ.
FGFR3 acts on and is acted on by [catalysis, same complex, shared input] FGF1, FGF16, FGF17, FGF18, FGF2, FGF20, FGF23, FGF4, FGF5, FGF8, FGF9, FRS2.
FGFR3 inhibits (-) [inhibition] SPRY2.
FGFR3 is acted on by [activation] IL1RAP, IL1RL1, IL33, IRAK1, IRAK4, MYD88, TRAF6.
FGFR3 is acted on by [catalysis] FGF13, MAPK1, MAPK3.
FGFR3 is acted on by [expression control] EP300, MYC.
FGFR3 is functionally linked, without direction, to [same complex, shared input] CBL, FRS3, GAB1, GRB2, KLB, PIK3CA, PIK3CB, PIK3R1, PLCG1, PTPN11, RASA1, SHC1, SHC3, SOS1, SOS2.
FGFR3 is functionally linked, without direction, to [same complex] PIK3R2.